L-homocysteine biosynthesis in Pelodictyon phaeoclathratiforme (strain DSM 5477 / BU-1)

Class: Amino-acid biosynthesis

Sub-pathway: L-homocysteine from S-adenosyl-L-homocysteine
Step 1 of 1: Adenosylhomocysteinase, gene ahcY (Ppha_2095), UniProt B4SD43, EC 3.13.2.1
  S-adenosyl-L-homocysteine + H2O = L-homocysteine + adenosine [RHEA:21708]
  Cofactors: NAD(+)
  Location: Cytoplasm
  Evidence for the pathway: by sequence model
